Organism: Francisella tularensis subsp. novicida (strain ATCC 15482 / CCUG 33449 / U112)

Sub-pathway: (S)-tetrahydrodipicolinate from L-aspartate
Step 3 of 4: 4-hydroxy-tetrahydrodipicolinate synthase, gene dapA (FTN_1728), UniProt A0Q8L5, EC 4.3.3.7
  L-aspartate 4-semialdehyde + pyruvate = (2S,4S)-4-hydroxy-2,3,4,5-tetrahydrodipicolinate + H2O + H(+) [RHEA:34171]
  Location: Cytoplasm
  Evidence for the pathway: by sequence model

Pathway: L-lysine biosynthesis via DAP pathway (amino-acid biosynthesis) in Francisella tularensis subsp. novicida (strain ATCC 15482 / CCUG 33449 / U112).
